Sivifene (USAN/INN)
KEGG drug D09380

Properties
  Formula: C19H14N4O6
  Exact mass: 394.0913
  Mol weight: 394.34

Efficacy
  Antineoplastic

Class
  Antineoplastic
  DG01585  Estrogen receptor antagonist
  DG01620  Tamoxifene-type antineoplastic
  Hormonal agent
  DG01619  Estrogen receptor antagonist/modulator

Classification
  Drug groups > Antineoplastic > DG01585  Estrogen receptor antagonist > DG01620  Tamoxifene-type antineoplastic
  Drug groups > Hormonal agent > DG01619  Estrogen receptor antagonist/modulator

Comment
  Treatment of high-grade squamous intraepithelial lesions of the cervix and other neoplasms

Cross-references
  CAS: 2675-35-6
  PubChem: 96026060
  LigandBox: D09380
